Curated chemical-gene interactions, Comparative Toxicogenomics Database
Organism: Rattus norvegicus

The compound results in increased expression of mRNA:
- Acadsb, Aplp2, Arih1, Atp6v1b2, Cacng4, Cav2, Cenpx, Clcn4, Clic4, Cyb5b, Dyrk2, Egfr, Gpd1, Hsp90ab1, Igfbp5, Ireb2, Itga1, Kcnj1, Kcnj15, Lactb, Lasp1, Lratd2, Ltb4r, Mapk9, Mtpn, Nek9, Nfkb2, Nr2c2, Oga, Ogt, Pdha1, Pex11a, Plekhb2, Prkacb, Rab12, Rdx, Rnf4, Septin2, Slc11a2, Slc31a1, Smad3, Sptbn1, Ssbp1, Tgfbr1, Tgfbr2, Tgoln2, Tti2, Unc13b, Zfp189 (PMID 28349193)
- Cnr1, Napepld (PMID 30496751)
- Drd2, Drd3 (PMID 32360362)

The compound results in decreased expression of mRNA:
- Babam2, Cebpb, Ctdsp2, Fnbp1, Ip6k2, Kif6, Pole4, Ppp1r15a, Rbms2, Rnaseh2b, Shank3, Slc36a2, Smim29, Tnpo1 (PMID 28349193)
- Daglb, Faah, Mgll, Ptpn22 (PMID 30496751)

The compound affects the expression of mRNA:
- Acsl1, Ddx25, Glra1, Hes2, Lamp1, Lig3, Myorg, Pfn2, Rem2, Smad4, Sorcs3 (PMID 28349193)

The compound results in decreased methylation of promoter:
- Cnr1 (PMID 30496751)

The compound results in increased expression of protein:
- Cnr1 (PMID 30496751)

Interactions in context:
- AM 251 inhibits the reaction [the compound results in increased expression of CNR1 mRNA] (PMID 30496751)
- Cannabidiol inhibits the reaction [the compound results in decreased methylation of CNR1 promoter] (PMID 30496751)
- Cannabidiol inhibits the reaction [the compound results in increased expression of CNR1 mRNA] (PMID 30496751)
- Cannabidiol inhibits the reaction [the compound results in increased expression of CNR1 protein] (PMID 30496751)
- Haloperidol inhibits the reaction [the compound results in decreased methylation of CNR1 promoter] (PMID 30496751)
- Cannabidiol inhibits the reaction [the compound results in increased expression of DRD3 mRNA] (PMID 32360362)
- Haloperidol affects the reaction [the compound results in increased expression of DRD3 mRNA] (PMID 32360362)

Effects on cell and tissue processes:
- [Cannabidiol co-treated with the compound] results in decreased blood circulation, in Somatosensory Cortex (PMID 32360362)
- Cannabidiol inhibits the reaction [the compound results in increased blood circulation], in Circle of Willis (PMID 32360362)
- the compound results in decreased blood circulation, in Hippocampus (PMID 32360362)
- the compound results in increased blood circulation, in Circle of Willis (PMID 32360362)
- the compound results in increased DNA modification, in Kidney Cortex (PMID 28349193)
- [the compound co-treated with AM 251] results in increased fatty acid derivative metabolic process, in Prefrontal Cortex (PMID 30496751)
- [[the compound co-treated with AM 251] results in increased fatty acid derivative metabolic process] which results in decreased abundance of glyceryl 2-arachidonate, in Prefrontal Cortex (PMID 30496751)
- [the compound co-treated with Cannabidiol] results in increased fatty acid derivative metabolic process, in Prefrontal Cortex (PMID 30496751)
- [[the compound co-treated with Cannabidiol] results in increased fatty acid derivative metabolic process] which results in decreased abundance of glyceryl 2-arachidonate, in Prefrontal Cortex (PMID 30496751)
- the compound results in increased fatty acid derivative metabolic process, in Prefrontal Cortex (PMID 30496751)
- [the compound results in increased fatty acid derivative metabolic process] which results in decreased abundance of oleoylethanolamide, in Prefrontal Cortex (PMID 30496751)
- Cannabidiol inhibits the reaction [the compound results in decreased learning or memory] (PMID 30496751)
- the compound results in decreased learning or memory (PMID 30496751)
- AM 251 inhibits the reaction [the compound results in decreased social behavior] (PMID 30496751)
- Cannabidiol inhibits the reaction [the compound results in decreased social behavior] (PMID 30496751)
- the compound results in decreased social behavior (PMID 30496751)

Compound: Methylazoxymethanol Acetate (MeSH D008746)
